Gastroesophageal reflux disease
Organism: Homo sapiens
Source: DisGeNet, disease

Members (4):
1. ABAT, CXCL8, PTGS2, TAC1